EC 5.3.99.3: prostaglandin-E synthase (BRENDA) (part 2 of 7)
Reaction: (13E)-(15S)-15-hydroxy-9-oxoprosta-10,13-dienoate = (13E)-(15S)-15-hydroxy-9-oxoprosta-11,13-dienoate

Yang, G.; Chen, L.; Zhang, Y.; Zhang, X.; Wu, J.; Li, S.; Wei, M.; Zhang, Z.; Breyer, M.D.; Guan, Y. Expression of mouse membrane-associated prostaglandin E(2) synthase-2 (mPGES-2) along the urogenital tract (2006), Biochim. Biophys. Acta, 1761, 1459-1468.
Organisms: Mus musculus
Protein: isozymes mPGES-2, mPGES-1, and cPGES
Natural substrates and products: Prostaglandin H2 -> Prostaglandin E2 (isozyme mPEGS-2 has an important role in urogenital function)
Substrates and products: Prostaglandin H2 -> Prostaglandin E2
Localisation: cytosol (cPEGS); membrane (associated, mPEGS-1 and mPEGS-2)
Source tissue: bladder (low expression of mPEGS-2 in the urothelium); brain (mPEGS-2); corpus luteum (mPEGS-2); epididymis (mPEGS-2); heart (mPEGS-2); kidney (mPEGS-2); distribution of mPEGS-2, overview; nephron (mPEGS-2); oocyte (mPEGS-2); ovary (mPEGS-2); oviduct (epithelium, mPEGS-2); renal cortex (high expression of mPEGS-2); renal medulla (mPEGS-2); seminal vesicle (mPEGS-2); small intestine (mPEGS-2); stromal cell (mPEGS-2); testis (mPEGS-2); ureter (low expression of mPEGS-2); urogenital tract (expression of cPEGS, mPEGS-2, and mPEGS-1); uterus (epithelial cells, low expression of mPEGS-2)
Cloning: determination of genomic structure of mPEGS-2
Names used: CPGES; cytosolic prostaglandin E(2) synthase-2; membrane-associated prostaglandin E(2) synthase-1; membrane-associated prostaglandin E(2) synthase-2; mPGES-1; mPGES-2

Riendeau, D.; Aspiotis, R.; Ethier, D.; Gareau, Y.; Grimm, E.L.; Guay, J.; Guiral, S.; Juteau, H.; Mancini, J.A.; Methot, N.; Rubin, J.; Friesen, R.W. Inhibitors of the inducible microsomal prostaglandin E2 synthase (mPGES-1) derived from MK-886 (2005), Bioorg. Med. Chem. Lett., 15, 3352-3355.
Organisms: Homo sapiens
Protein: inducible isozyme mPGES-1
Natural substrates and products: Prostaglandin H2 -> Prostaglandin E2
Inhibitors (-): 2-[3-(aminooxy)-2,2-dimethyl-3-oxopropyl]-3-(tert-butylsulfanyl)-1-(4-chlorobenzyl)-5-(1-methylethyl)-1H-indole (IC50: 0.01 mM); 3-[(5E)-3-(4-butylbenzyl)-1-(4-chlorobenzyl)-4-methylidene-5-[(2E)-4-methylpent-2-en-1-ylidene]-4,5-dihydro-1H-pyrrol-2-yl]-2,2-dimethylpropanoic acid (IC50: 0.00029 mM); 3-[1-(4-chlorobenzyl)-3-(3,3-dimethylbutanoyl)-5-(1-methylethyl)-1H-indol-2-yl]-2,2-dimethylpropanoic acid (IC50: 0.00025 mM); 3-[1-(4-chlorobenzyl)-3-methyl-1H-indol-2-yl]-2,2-dimethylpropanoic acid (IC50: 0.0032 mM); 3-[1-(4-chlorobenzyl)-3-methyl-5-(1-methylethyl)-1H-indol-2-yl]-2,2-dimethylpropanoic acid (IC50: 0.0011 mM); 3-[1-(4-chlorobenzyl)-3-methyl-5-phenyl-1H-indol-2-yl]-2,2-dimethylpropanoic acid (IC50: 0.00060 mM); 3-[1-(4-chlorobenzyl)-3-methyl-7-(1-methylethyl)-1H-indol-2-yl]-2,2-dimethylpropanoic acid (IC50: 0.0043 mM); 3-[1-(4-chlorobenzyl)-5-(1-methylethyl)-3-phenoxy-1H-indol-2-yl]-2,2-dimethylpropanoic acid (IC50: 0.00065 mM); 3-[1-(4-chlorobenzyl)-5-(1-methylethyl)-3-phenyl-1H-indol-2-yl]-2,2-dimethylpropanoic acid (IC50: 0.0064 mM); 3-[1-(4-chlorobenzyl)-5-(1-methylethyl)-3-[(2-methylphenyl)carbonyl]-1H-indol-2-yl]-2,2-dimethylpropanoic acid (IC50: 0.00090 mM); 3-[1-(4-chlorobenzyl)-5-(2'-chloro-2-fluorobiphenyl-4-yl)-3-methyl-1H-indol-2-yl]-2,2-dimethylpropanoic acid (IC50: 0.000004 mM); 3-[1-(4-chlorobenzyl)-5-(2,2'-difluorobiphenyl-4-yl)-3-methyl-1H-indol-2-yl]-2,2-dimethylpropanoic acid (IC50: 0.000008 mM); 3-[1-(4-chlorobenzyl)-5-(2-chlorobiphenyl-4-yl)-3-methyl-1H-indol-2-yl]-2,2-dimethylpropanoic acid (IC50: 0.000022 mM); 3-[1-(4-chlorobenzyl)-5-(2-fluoro-2'-methoxybiphenyl-4-yl)-3-methyl-1H-indol-2-yl]-2,2-dimethylpropanoic acid (IC50: 0.000005 mM); 3-[1-(4-chlorobenzyl)-5-(2-fluoro-2'-methylbiphenyl-4-yl)-3-methyl-1H-indol-2-yl]-2,2-dimethylpropanoic acid (IC50: 0.000003 mM); 3-[1-(4-chlorobenzyl)-5-(2-fluoro-3'-methylbiphenyl-4-yl)-3-methyl-1H-indol-2-yl]-2,2-dimethylpropanoic acid (IC50: 0.000033 mM); 3-[1-(4-chlorobenzyl)-5-(2-fluoro-4'-methylbiphenyl-4-yl)-3-methyl-1H-indol-2-yl]-2,2-dimethylpropanoic acid (IC50: 0.000031 mM); 3-[1-(4-chlorobenzyl)-5-(2-fluorobiphenyl-4-yl)-3-methyl-1H-indol-2-yl]-2,2-dimethylpropanoic acid (IC50: 0.000007 mM); 3-[1-(4-chlorobenzyl)-5-(3-fluoro-4-pyridin-3-ylphenyl)-3-methyl-1H-indol-2-yl]-2,2-dimethylpropanoic acid (IC50: 0.000012 mM); 3-[1-(4-chlorobenzyl)-5-fluoro-3-methyl-1H-indol-2-yl]-2,2-dimethylpropanoic acid (IC50: 0.0026 mM); 3-[1-(4-chlorobenzyl)-5-[2-fluoro-2'-(phenylcarbonyl)biphenyl-4-yl]-3-methyl-1H-indol-2-yl]-2,2-dimethylpropanoic acid (IC50: 0.000006 mM); 3-[1-(4-chlorobenzyl)-5-[3-fluoro-4-(pyrimidin-5-ylmethyl)phenyl]-3-methyl-1H-indol-2-yl]-2,2-dimethylpropanoic acid (IC50: 0.000032 mM); 3-[1-(p-chlorobenzvl)-5-isopropyl-3-tert-butylthioindol-2-yl]-2,2-dimethylpropanoic acid (i.e. 3-[1-(p-chlorobenzvl)-5-isopropyl-3-tert-butylthioindol-2-yl]-2,2-dimethylpropanoic acid or FLAP, formerly designated L-663,536, a lipoxygenase inhibitor, IC50: 0.0016 mM); 3-[3-(tert-butylsulfanyl)-1-methyl-5-(1-methylethyl)-1H-indol-2-yl]-2,2-dimethylpropanoic acid (IC50: 0.01 mM); 3-[3-(tert-butylsulfanyl)-5-(1-methylethyl)-1-(3-phenylpropyl)-1H-indol-2-yl]-2,2-dimethylpropanoic acid (IC50: 0.0032 mM); 3-[3-(tert-butylsulfanyl)-5-(1-methylethyl)-1-prop-2-en-1-yl-1H-indol-2-yl]-2,2-dimethylpropanoic acid (IC50: 0.0067 mM); 3-[3-(tert-butylsulfanyl)-5-(1-methylethyl)-1H-indol-2-yl]-2,2-dimethylpropanoic acid (IC50: 0.01 mM); 3-[3-[(tert-butylsulfanyl)acetyl]-1-(4-chlorobenzyl)-5-(1-methylethyl)-1H-indol-2-yl]-2,2-dimethylpropanoic acid (IC50: 0.00026 mM); 3-[5-biphenyl-3-yl-1-(4-chlorobenzyl)-3-methyl-1H-indol-2-yl]-2,2-dimethylpropanoic acid (IC50: 0.00016 mM); 3-[5-biphenyl-4-yl-1-(4-chlorobenzyl)-3-methyl-1H-indol-2-yl]-2,2-dimethylpropanoic acid (IC50: 0.000016 mM); 3-[5-tert-butyl-1-(4-chlorobenzyl)-3-methyl-1H-indol-2-yl]-2,2-dimethylpropanoic acid (IC50: 0.00033 mM); deoxy-prostaglandin J2 (IC50: 0.0003 mM); methyl 3-[3-(tert-butylsulfanyl)-1-(4-chlorobenzyl)-5-(1-methylethyl)-1H-indol-2-yl]-2,2-dimethylpropanoate (IC50: 0.0072 mM)
Inhibitors (-): structure-activity relationship analysis of inhibitors; NS-398 (COX-2 inhibitor, IC50: 0.01-0.02 mM)
IC50: 0.000003 mM for 3-[1-(4-chlorobenzyl)-5-(2-fluoro-2'-methylbiphenyl-4-yl)-3-methyl-1H-indol-2-yl]-2,2-dimethylpropanoic acid (IC50: 0.000003 mM); 0.000004 mM for 3-[1-(4-chlorobenzyl)-5-(2'-chloro-2-fluorobiphenyl-4-yl)-3-methyl-1H-indol-2-yl]-2,2-dimethylpropanoic acid (IC50: 0.000004 mM); 0.000005 mM for 3-[1-(4-chlorobenzyl)-5-(2-fluoro-2'-methoxybiphenyl-4-yl)-3-methyl-1H-indol-2-yl]-2,2-dimethylpropanoic acid (IC50: 0.000005 mM); 0.000006 mM for 3-[1-(4-chlorobenzyl)-5-[2-fluoro-2'-(phenylcarbonyl)biphenyl-4-yl]-3-methyl-1H-indol-2-yl]-2,2-dimethylpropanoic acid (IC50: 0.000006 mM); 0.000007 mM for 3-[1-(4-chlorobenzyl)-5-(2-fluorobiphenyl-4-yl)-3-methyl-1H-indol-2-yl]-2,2-dimethylpropanoic acid (IC50: 0.000007 mM); 0.000008 mM for 3-[1-(4-chlorobenzyl)-5-(2,2'-difluorobiphenyl-4-yl)-3-methyl-1H-indol-2-yl]-2,2-dimethylpropanoic acid (IC50: 0.000008 mM); 0.000012 mM for 3-[1-(4-chlorobenzyl)-5-(3-fluoro-4-pyridin-3-ylphenyl)-3-methyl-1H-indol-2-yl]-2,2-dimethylpropanoic acid (IC50: 0.000012 mM); 0.000016 mM for 3-[5-biphenyl-4-yl-1-(4-chlorobenzyl)-3-methyl-1H-indol-2-yl]-2,2-dimethylpropanoic acid (IC50: 0.000016 mM); 0.000022 mM for 3-[1-(4-chlorobenzyl)-5-(2-chlorobiphenyl-4-yl)-3-methyl-1H-indol-2-yl]-2,2-dimethylpropanoic acid (IC50: 0.000022 mM); 0.000031 mM for 3-[1-(4-chlorobenzyl)-5-(2-fluoro-4'-methylbiphenyl-4-yl)-3-methyl-1H-indol-2-yl]-2,2-dimethylpropanoic acid (IC50: 0.000031 mM); 0.000032 mM for 3-[1-(4-chlorobenzyl)-5-[3-fluoro-4-(pyrimidin-5-ylmethyl)phenyl]-3-methyl-1H-indol-2-yl]-2,2-dimethylpropanoic acid (IC50: 0.000032 mM); 0.000033 mM for 3-[1-(4-chlorobenzyl)-5-(2-fluoro-3'-methylbiphenyl-4-yl)-3-methyl-1H-indol-2-yl]-2,2-dimethylpropanoic acid (IC50: 0.000033 mM); 0.00016 mM for 3-[5-biphenyl-3-yl-1-(4-chlorobenzyl)-3-methyl-1H-indol-2-yl]-2,2-dimethylpropanoic acid (IC50: 0.00016 mM); 0.00025 mM for 3-[1-(4-chlorobenzyl)-3-(3,3-dimethylbutanoyl)-5-(1-methylethyl)-1H-indol-2-yl]-2,2-dimethylpropanoic acid (IC50: 0.00025 mM); 0.00026 mM for 3-[3-[(tert-butylsulfanyl)acetyl]-1-(4-chlorobenzyl)-5-(1-methylethyl)-1H-indol-2-yl]-2,2-dimethylpropanoic acid (IC50: 0.00026 mM); 0.00029 mM for 3-[(5E)-3-(4-butylbenzyl)-1-(4-chlorobenzyl)-4-methylidene-5-[(2E)-4-methylpent-2-en-1-ylidene]-4,5-dihydro-1H-pyrrol-2-yl]-2,2-dimethylpropanoic acid (IC50: 0.00029 mM); 0.0003 mM for deoxy-prostaglandin J2 (IC50: 0.0003 mM); 0.00033 mM for 3-[5-tert-butyl-1-(4-chlorobenzyl)-3-methyl-1H-indol-2-yl]-2,2-dimethylpropanoic acid (IC50: 0.00033 mM); 0.0006 mM for 3-[1-(4-chlorobenzyl)-3-methyl-5-phenyl-1H-indol-2-yl]-2,2-dimethylpropanoic acid (IC50: 0.00060 mM); 0.00065 mM for 3-[1-(4-chlorobenzyl)-5-(1-methylethyl)-3-phenoxy-1H-indol-2-yl]-2,2-dimethylpropanoic acid (IC50: 0.00065 mM); 0.0009 mM for 3-[1-(4-chlorobenzyl)-5-(1-methylethyl)-3-[(2-methylphenyl)carbonyl]-1H-indol-2-yl]-2,2-dimethylpropanoic acid (IC50: 0.00090 mM); 0.0011 mM for 3-[1-(4-chlorobenzyl)-3-methyl-5-(1-methylethyl)-1H-indol-2-yl]-2,2-dimethylpropanoic acid (IC50: 0.0011 mM); 0.0016 mM for 3-[1-(p-chlorobenzvl)-5-isopropyl-3-tert-butylthioindol-2-yl]-2,2-dimethylpropanoic acid (i.e. 3-[1-(p-chlorobenzvl)-5-isopropyl-3-tert-butylthioindol-2-yl]-2,2-dimethylpropanoic acid or FLAP, formerly designated L-663,536, a lipoxygenase inhibitor, IC50: 0.0016 mM); 0.0026 mM for 3-[1-(4-chlorobenzyl)-5-fluoro-3-methyl-1H-indol-2-yl]-2,2-dimethylpropanoic acid (IC50: 0.0026 mM); 0.0032 mM for 3-[3-(tert-butylsulfanyl)-5-(1-methylethyl)-1-(3-phenylpropyl)-1H-indol-2-yl]-2,2-dimethylpropanoic acid (IC50: 0.0032 mM); 0.0032 mM for 3-[1-(4-chlorobenzyl)-3-methyl-1H-indol-2-yl]-2,2-dimethylpropanoic acid (IC50: 0.0032 mM); 0.0043 mM for 3-[1-(4-chlorobenzyl)-3-methyl-7-(1-methylethyl)-1H-indol-2-yl]-2,2-dimethylpropanoic acid (IC50: 0.0043 mM); 0.0064 mM for 3-[1-(4-chlorobenzyl)-5-(1-methylethyl)-3-phenyl-1H-indol-2-yl]-2,2-dimethylpropanoic acid (IC50: 0.0064 mM); 0.0067 mM for 3-[3-(tert-butylsulfanyl)-5-(1-methylethyl)-1-prop-2-en-1-yl-1H-indol-2-yl]-2,2-dimethylpropanoic acid (IC50: 0.0067 mM)
IC50: 0.0072 mM for methyl 3-[3-(tert-butylsulfanyl)-1-(4-chlorobenzyl)-5-(1-methylethyl)-1H-indol-2-yl]-2,2-dimethylpropanoate (IC50: 0.0072 mM); 0.01 mM for 3-[3-(tert-butylsulfanyl)-5-(1-methylethyl)-1H-indol-2-yl]-2,2-dimethylpropanoic acid (IC50: 0.01 mM); 0.01 mM for 3-[3-(tert-butylsulfanyl)-1-methyl-5-(1-methylethyl)-1H-indol-2-yl]-2,2-dimethylpropanoic acid (IC50: 0.01 mM); 0.01 mM for 2-[3-(aminooxy)-2,2-dimethyl-3-oxopropyl]-3-(tert-butylsulfanyl)-1-(4-chlorobenzyl)-5-(1-methylethyl)-1H-indole (IC50: 0.01 mM); 0.01-0.02 mM for NS-398 (COX-2 inhibitor, IC50: 0.01-0.02 mM)
Localisation: microsome
Source tissue: A-549 cell
Names used: mPGES-1; prostaglandin E2 synthase

Duffy, D.M.; Seachord, C.L.; Dozier, B.L. Microsomal prostaglandin E synthase-1 (mPGES-1) is the primary form of PGES expressed by the primate periovulatory follicle (2005), Hum. Reprod., 20, 1485-1492.
Organisms: Homo sapiens, Macaca fascicularis
Protein: women undergoing treatment for infertility, isozymes mPGES-2, mPGES-1, and cPGES [Homo sapiens]; Q5DI74, PTGES3 (Q6PWL5), PTGES2 (Q9N0A4) (Q5DI74: mPGES-1; cynomologus macaque, adult female, isozyme mPGES-1; PTGES3 (Q6PWL5): cPGES; cynomologus macaque, adult female, isozyme cPGES; PTGES2 (Q9N0A4): mPGES-2, truncated form; cynomologus macaque, adult female, isozyme mPGES-2) [Macaca fascicularis]
Natural substrates and products: Prostaglandin H2 -> Prostaglandin E2 [Macaca fascicularis]; Prostaglandin H2 -> Prostaglandin E2 (mPGES-1 is a gonadotropin-regulated enzyme) [Homo sapiens, Macaca fascicularis]
Substrates and products: Prostaglandin H2 -> Prostaglandin E2 [Homo sapiens]
Localisation: cytosol [Macaca fascicularis]; microsome [Homo sapiens, Macaca fascicularis]
Source tissue: corpus luteum (from women undergoing treatment for infertility, expression of mPGES-2, mPGES-1, and cPGES) [Homo sapiens]; granulosa cell (low level of cPGES) [Macaca fascicularis]; granulosa cell (low level of mPGES-2) [Macaca fascicularis]; granulosa cell (mPGES-1) [Macaca fascicularis]; mature ovarian follicle (expression of the primary form of PGES, mPGES-1) [Macaca fascicularis]; tissue distribution of isozme expression, overview [Macaca fascicularis]; tissue distribution of isozyme expression, overview [Macaca fascicularis]; oocyte [Macaca fascicularis]; ovary [Macaca fascicularis]; theca cell (mPGES-1) [Macaca fascicularis]
Cloning: cPGES, expression analysis [Macaca fascicularis]; expression analysis [Homo sapiens]; mPGES-1, expression analysis [Macaca fascicularis]; mPGES-2, expression analysis [Macaca fascicularis]
Names used: CPGES [Homo sapiens, Macaca fascicularis]; cytosolic prostaglandin E(2) synthase [Macaca fascicularis]; cytosolic prostaglandin E(2) synthase-2 [Homo sapiens]; microsomal prostaglandin E(2) synthase-1 [Homo sapiens, Macaca fascicularis]; microsomal prostaglandin E(2) synthase-2 [Homo sapiens, Macaca fascicularis]; mPGES-1 [Homo sapiens, Macaca fascicularis]; mPGES-2 [Homo sapiens, Macaca fascicularis]

Stark, K.; Toermae, H.; Oliw, E.H. Co-localization of COX-2, CYP4F8, and mPGES-1 in epidermis with prominent expression of CYP4F8 mRNA in psoriatic lesions (2006), Prostaglandins Other Lipid Mediat., 79, 114-125.
Organisms: Homo sapiens
Natural substrates and products: Prostaglandin H2 -> Prostaglandin E2
Localisation: microsome
Source tissue: epidermis; HaCaT cell; HEK-293 cell; keratinocyte; tissue-specific expression analysis; seminal vesicle; skin (normal and psoriatic)
Names used: mPGES-1

Fujikura, T.; Mukai, M. Prostaglandin E2 synthase in syncytiotrophoblastic vesicles found in the placental intervillous space (2007), Am. J. Obstet. Gynecol., 196, 361-361.
Organisms: Homo sapiens
Source tissue: cytotrophoblast (extravillous cytotrophoblast is strongly posistive for enzyme protein in the basal plate); placenta; syncytiotrophoblast (enzyme protein is prominent in vesicles separating from syncytiotrophoblast into the intervillous space)

Moon, Y.; Lee, M.; Yang, H. Involvement of early growth response gene 1 in the modulation of microsomal prostaglandin E synthase 1 by epigallocatechin gallate in A549 human pulmonary epithelial cells (2007), Biochem. Pharmacol., 73, 125-135.
Organisms: Homo sapiens
Activators (+): epigallocatechin gallate (enhances COX-2 and isoform mPGES-1 gene expression and production of prostaglandin E2. Induction of mPGES-1 is mediated by active ERK1/2MAP kinases and early growth response gene 1)
Source tissue: A-549 cell; epithelium (pulmonary epithelial cell); pulmonary artery (pulmonary epithelial cell)

Yamada, T.; Takusagawa, F. PGH2 degradation pathway catalyzed by GSH-heme complex bound microsomal prostaglandin E2 synthase type 2: the first example of a dual-function enzyme (2007), Biochemistry, 46, 8414-8424.
Organisms: Homo sapiens
Protein: isoform mPGES-2
Substrates and products: glutathione-heme-complex bound enzyme catalyzes formation of 12(S)-hydroxy-5(Z),8(E),10(E)-heptadecatrienoic acid and malonaldehyde from prostaglandin H2, i.e. shows lyase activity
Cofactors: heme (crystallization data of red-coloured protein purified after growth of recombinant Escherichia coli in LB medium containing delta-aminolevulinate and Fe(NO3)3. Heme is complexed with bound glutathione forming a S-Fe coordination bond with no polar interaction with enzyme. Heme dissociation constant is 0.00053 mM)
Crystal structure: red-coloured protein purified after growth of Escherichia coli in LB medium containing delta-aminolevulinate and Fe(NO3)3. Enzyme contains bound glutathione and heme
Cloning: expression of N-terminally truncated enzyme in Escherichia coli
Purification: purification after expression of N-terminally truncated enzyme in recombinant Escherichia coli growing in LB medium containing delta-aminolevulinate and Fe(NO3)3 gives a protein of red colour. Purification after growth of Escherichia coli on minimal medium gives a colourless protein

St-Onge, M.; Flamand, N.; Biarc, J.; Picard, S.; Bouchard, L.; Dussault, A.; Laflamme, C.; James, M.J.; Caughey, G.E.; Cleland, L.G.; Borgeat, P.; Pouliot, M. Characterization of prostaglandin E2 generation through the cyclooxygenase (COX)-2 pathway in human neutrophils (2007), Biochim. Biophys. Acta, 1771, 1235-1245.
Organisms: Homo sapiens
Source tissue: neutrophil (only isoform mPGES-1 can be found in neutrophils, it co-localizes with COX-2 and its expression is mainly constitutive)

Bage, T.; Modeer, T.; Kawakami, T.; Quezada, H.C.; Yucel-Lindberg, T. Regulation of prostaglandin E synthases: effects of siRNA-mediated inhibition of microsomal prostaglandin E synthase-1 (2007), Biochim. Biophys. Acta, 1773, 1589-1598.
Organisms: Homo sapiens
Protein: isoforms mPGES-1, mPGES-2 and cPGES
Activators (+): interleukin 1beta (increase in protein expression and activity of isoform mPGES-1, accompanied by increased COX-2 expression and production of prostaglandin E2); Tumor necrosis factor alpha (increase in protein expression and activity of isoform mPGES-1, accompanied by increased COX-2 expression and production of prostaglandin E2)
Inhibitors (-): dexamethasone (inhibition of cytokine-induced expression of isoform mPGES-1, while isoforms mPGES-2 and cPGES remain unaffected); MK-886 (inhibition of cytokine-induced expression of isoform mPGES-1, while isoforms mPGES-2 and cPGES remain unaffected)
Localisation: cytosol; microsome
Source tissue: fibroblast (gingival fibroblast)
Variants: knockdown of isoform mPGES-1 by siRNA results in downregulation of cytokine-induced mPGES-1 protein expression and activity. siRNA does not affect the cytokine-stimulated production of prostaglandin E2, whereas prostaglandin F2alpha levels are enhanced. Neither isoform mPGES-2 nor cPGES expression are affected by siRNA silencing of mPGES-1

Huang, X.; Yan, W.; Gao, D.; Tong, M.; Tai, H.H.; Zhan, C.G. Structural and functional characterization of human microsomal prostaglandin E synthase-1 by computational modeling and site-directed mutagenesis (2006), Bioorg. Med. Chem., 14, 3553-3562.
Organisms: Homo sapiens
Substrates and products: (5Z,13E)-(15S)-9a,11a-epidioxy-15-hydroxyprosta-5,13-dienoate + GSH -> (5Z,13E)-(15S)-11a,15-dihydroxyprosta-5,13-dienoate + GSSG
KM: 0.13 mM for (5Z,13E)-(15S)-9a,11a-epidioxy-15-hydroxyprosta-5,13-dienoate (wild-type, 0°C, pH 7.2); 0.734 mM for (5Z,13E)-(15S)-9a,11a-epidioxy-15-hydroxyprosta-5,13-dienoate (mutant Q134E, 0°C, pH 7.2); 1.61 mM for (5Z,13E)-(15S)-9a,11a-epidioxy-15-hydroxyprosta-5,13-dienoate (mutant Q36E, 0°C, pH 7.2)
Localisation: membrane; microsome
Variants: Q134E (fivefold increase in Km value); Q36E (tenfold increase in Km value); R110T (18% of wild-type activity); T114V (21% of wild-type activity); Y130I (loss of most of the enzymic activity)
Crystal structure: three-dimensional model of substrate-domain and its binding with subsrtates prostaglandin H2 and glutathione. Residue Y130 plays a key role in binding with prostaglandin H2 and in the catalytic process. R110 and T114 interact intensively with the carbonyl tail of prostaglandin H2, whereas Q36 and Q134 only enhance the prostaglandin H2 binding affinity. Prostaglandin H2 interacts with glutathione through hydrogen binding between the peroxy group of prostaglandin H2 and the -SH group of glutathione
Cloning: from human placenta cDNA library, expression in Escherichia coli

Zhang, Q.; Collins, V.; Chakrabarty, K.; Wolf, R.F.; Unno, N.; Howe, D.; Rose, J.C.; Wu, W.X. Regulation of membrane-associated prostaglandin E2 synthase 1 in pregnant sheep intrauterine tissues by glucocorticoid and estradiol (2006), Endocrinology, 147, 3719-3726.
Organisms: Ovis aries
Protein: enzyme isoform mPGES1
Source tissue: myometrium (myometrial smooth muscle cell); placenta (application of glucocorticoids to mother or fetus significantly stimulate enzyme isoform mPGES1 in placenta. Enzyme is localized to placental trophoblast cells); trophoblast (placental trophoblast); uterine endometrium (enzyme protein is elevated in the endometrium during spontaneous term labour and after estradiol treatment. Enzyme is localized to endometrial stromal cells); uterus (intrauterine tissue of pregnant ewe)

Hayakawa, T.; Fujiwara, Y.; Hamaguchi, M.; Sugawa, T.; Okuyama, M.; Sasaki, E.; Watanabe, T.; Tominaga, K.; Oshitani, N.; Higuchi, K.; Arakawa, T. Roles of cyclooxygenase 2 and microsomal prostaglandin E synthase 1 in rat acid reflux oesophagitis (2006), Gut, 55, 450-456.
Organisms: Rattus norvegicus
Protein: after induction of acid reflux oesophagitis. Expression of COX-2 and enzyme isoform mPGES-1 are markedly increased in oesophagitis and co-localize in epithelial cells of the basal layer, as well as inflammatory and mesenchymal cells in the lamina propria and submucosa
Source tissue: epithelium (epithelial cells of the basal layer, co-localization of isoform mPGES-1 and COX-2 after induction of oesophagitis); mesenchyme (mesenchymal cells of the basal layer, co-localization of isoform mPGES-1 and COX-2 after induction of oesophagitis)
Application: medicine (prostaglandin E2 derived from COX-2 and isoform mPGES-1 plays a significant role in the pathogenesis of chronic acid reflux oesophagitis, and possibly in basal hyperplasia and persistent inflammatory cell infiltration)

Francois, H.; Facemire, C.; Kumar, A.; Audoly, L.; Koller, B.; Coffman, T. Role of microsomal prostaglandin E synthase 1 in the kidney (2007), J. Am. Soc. Nephrol., 18, 1466-1475.
Organisms: Mus musculus
Source tissue: kidney
Variants: in mice with targeted disruption of isoform mPGES-1 gene, basal excretion of prostaglandin E2 in urine is decreased by 50%. In female enzyme-deficient mice, there is a reciprocal increase in basal excretion of other prostanoids. Urinary osmolalities are similar in wild-type and enzyme deficient animals at baseline and after 12 h of water deprivation, and there are no differences in blood pressure on control or high- or low-salt diet. Furesemide-associated diuresis is reduced in male enzyme-deficient animals

Abdulhameed, M.D.; Hamza, A.; Liu, J.; Huang, X.; Zhan, C.G. Human microsomal prostaglandin E synthase-1 (mPGES-1) Binding with inhibitors and the quantitative structure-activity Correlation (2008), J. Chem. Inf. Model., 48, 179-85.
Organisms: Homo sapiens
Protein: isoform mPGES-1
Inhibitors (-): 1-[4-[2-(2-carboxy-2-methylpropyl)-1-(4-chlorobenzyl)-3-methyl-1H-indol-4-yl]-2-fluorophenyl]pyridinium; 3-[1-(4-chlorobenzyl)-3-(3,3-dimethylbutanoyl)-4-(1-methylethyl)-1H-indol-2-yl]-2,2-dimethylpropanoic acid; 3-[1-(4-chlorobenzyl)-4-(2'-chloro-2-fluorobiphenyl-4-yl)-3-methyl-1H-indol-2-yl]-2,2-dimethylpropanoic acid; 3-[1-(4-chlorobenzyl)-4-(2,2'-difluorobiphenyl-4-yl)-3-methyl-1H-indol-2-yl]-2,2-dimethylpropanoic acid; 3-[1-(4-chlorobenzyl)-4-(2-chlorobiphenyl-4-yl)-3-methyl-1H-indol-2-yl]-2,2-dimethylpropanoic acid; 3-[1-(4-chlorobenzyl)-4-(2-fluoro-2'-methoxybiphenyl-4-yl)-3-methyl-1H-indol-2-yl]-2,2-dimethylpropanoic acid; 3-[1-(4-chlorobenzyl)-4-(2-fluoro-2'-methylbiphenyl-4-yl)-3-methyl-1H-indol-2-yl]-2,2-dimethylpropanoic acid; 3-[1-(4-chlorobenzyl)-4-(2-fluorobiphenyl-4-yl)-3-methyl-1H-indol-2-yl]-2,2-dimethylpropanoic acid; 3-[3-[(tert-butylsulfanyl)acetyl]-1-(4-chlorobenzyl)-4-(1-methylethyl)-1H-indol-2-yl]-2,2-dimethylpropanoic acid; 3-[4-(2'-acetyl-2-fluorobiphenyl-4-yl)-1-(4-chlorobenzyl)-3-methyl-1H-indol-2-yl]-2,2-dimethylpropanoic acid; 3-[4-biphenyl-4-yl-1-(4-chlorobenzyl)-3-methyl-1H-indol-2-yl]-2,2-dimethylpropanoic acid
IC50: 0.000003 mM for 3-[1-(4-chlorobenzyl)-4-(2-fluoro-2'-methylbiphenyl-4-yl)-3-methyl-1H-indol-2-yl]-2,2-dimethylpropanoic acid; 0.000004 mM for 3-[1-(4-chlorobenzyl)-4-(2'-chloro-2-fluorobiphenyl-4-yl)-3-methyl-1H-indol-2-yl]-2,2-dimethylpropanoic acid; 0.000005 mM for 3-[1-(4-chlorobenzyl)-4-(2-fluoro-2'-methoxybiphenyl-4-yl)-3-methyl-1H-indol-2-yl]-2,2-dimethylpropanoic acid; 0.000006 mM for 3-[4-(2'-acetyl-2-fluorobiphenyl-4-yl)-1-(4-chlorobenzyl)-3-methyl-1H-indol-2-yl]-2,2-dimethylpropanoic acid; 0.000007 mM for 3-[1-(4-chlorobenzyl)-4-(2-fluorobiphenyl-4-yl)-3-methyl-1H-indol-2-yl]-2,2-dimethylpropanoic acid; 0.000008 mM for 3-[1-(4-chlorobenzyl)-4-(2,2'-difluorobiphenyl-4-yl)-3-methyl-1H-indol-2-yl]-2,2-dimethylpropanoic acid; 0.000012 mM for 1-[4-[2-(2-carboxy-2-methylpropyl)-1-(4-chlorobenzyl)-3-methyl-1H-indol-4-yl]-2-fluorophenyl]pyridinium; 0.000016 mM for 3-[4-biphenyl-4-yl-1-(4-chlorobenzyl)-3-methyl-1H-indol-2-yl]-2,2-dimethylpropanoic acid; 0.000022 mM for 3-[1-(4-chlorobenzyl)-4-(2-chlorobiphenyl-4-yl)-3-methyl-1H-indol-2-yl]-2,2-dimethylpropanoic acid; 0.00025 mM for 3-[1-(4-chlorobenzyl)-3-(3,3-dimethylbutanoyl)-4-(1-methylethyl)-1H-indol-2-yl]-2,2-dimethylpropanoic acid; 0.00026 mM for 3-[3-[(tert-butylsulfanyl)acetyl]-1-(4-chlorobenzyl)-4-(1-methylethyl)-1H-indol-2-yl]-2,2-dimethylpropanoic acid
Localisation: microsome
Crystal structure: threedimensional structural model of binding with inhibitors, quantitative structure-activity correlation

Sun, T.; Deng, W.B.; Diao, H.L.; Ni, H.; Bai, Y.Y.; Ma, X.H.; Xu, L.B.; Yang, Z.M. Differential expression and regulation of prostaglandin E synthases in the mouse ovary during sexual maturation and luteal development (2006), J. Endocrinol., 189, 89-101.
Organisms: Mus musculus
Protein: Ptges (Q9JM51) (microsomal and cytosolic isoforms)
Localisation: cytosol; microsome
Source tissue: granulosa cell (both microsomal enzyme immunostaining and mRNA, enzyme is induced by equine and human chorionic gonadotropin treatment); no microsomal enzyme immunostaining or mRNA in thecal cell or oocyte; oocyte (exclusive localization of cytosolic enzyme, no obvious effect of treatment with equine chorionic gonadotropin on mRNA or protein level); ovary

Inada, M.; Matsumoto, C.; Uematsu, S.; Akira, S.; Miyaura, C. Membrane-bound prostaglandin E synthase-1-mediated prostaglandin E2 production by osteoblast plays a critical role in lipopolysaccharide-induced bone loss associated with inflammation (2006), J. Immunol., 177, 1879-1885.
Organisms: Mus musculus
Protein: isoform mPGES-1
Activators (+): lipopolysaccharide (lipopolysaccharide binds to receptor TLR4 on osteoblasts that directly induces isoform mPGES-1 expression for prostaglandin E2 synthesis, leading to subsequent bone resorption)
Variants: isoform mPGES-1 knockout mice. Contrary to wild-type, in knock-out animals no prostaglandin E2 production is found in osteoblast after administration of LPS. While in wild-type, LPS reduces the bone volume in femur associated with an increased number of osteoclasts, this loss is reduced in knock-out mice. LPS induces the loss of alveolar bone in wild-type, but not in the mutants
Application: medicine (use of isoform mPGES-1 as a target for the treatment of inflammatory bone disease)

Mosca, M.; Polentarutti, N.; Mangano, G.; Apicella, C.; Doni, A.; Mancini, F.; De Bortoli, M.; Coletta, I.; Polenzani, L.; Santoni, G.; Sironi, M.; Vecchi, A.; Mantovani, A. Regulation of the microsomal prostaglandin E synthase-1 in polarized mononuclear phagocytes and its constitutive expression in neutrophils (2007), J. Leukocyte Biol., 82, 320-326.
Organisms: Homo sapiens
Protein: isoform mPGES-1
Source tissue: monocyte (peripheral blood monocyte, no basal expression of enzyme, but strong induction of expression by proinflammatory stimulation via LPS. In alternatively activated M2 monocytes-macrophages, interleukins IL-4, IL-13, and to a lesser extent, IL-10 or interferon IFN-gamma inhibit LPS-induced expression of enzyme. Induction of enzyme expression correlates with changes at the protein level and production of prostaglandin E2)

Camacho, M.; Gerboles, E.; Escudero, J.R.; Anton, R.; Garcia-Moll, X.; Vila, L. Microsomal prostaglandin E synthase-1, which is not coupled to a particular cyclooxygenase isoenzyme, is essential for prostaglandin E(2) biosynthesis in vascular smooth muscle cells (2007), J. Thromb. Haemost., 5, 1411-1419.
Organisms: Homo sapiens
Protein: PTGES2 (Q9H7Z7) (isoform mPGES-1; PTGES2 (Q9H7Z7): isoform mPGES-2)
Activators (+): interleukin 1beta (induces isoform mPGES-1 and subsequent production of prostaglandin E2, while production of prostaglandin I2 is reduced by increased expression of mPGES-1)
Source tissue: vascular smooth muscle cell (cells express both microsomal isoforms mPGES-1 and mPGES-2 and cytosolic isoform cPGES); vascular smooth muscle cell (cells express both microsomal isoforms mPGES-1 and mPGES-2 and cytosolic isoform cPGES. Isoform mPGES-1 contributes most to total activity and is induced by interleukin IL-1beta, which in turn reduces the ability of cells to produce prostaglandin I2)

Payner, T.; Leaver, H.A.; Knapp, B.; Whittle, I.R.; Trifan, O.C.; Miller, S.; Rizzo, M.T. Microsomal prostaglandin E synthase-1 regulates human glioma cell growth via prostaglandin E(2)-dependent activation of type II protein kinase A (2006), Mol. Cancer Ther., 5, 1817-1826.
Organisms: Homo sapiens
Source tissue: glioma cell; U-87MG cell (constitutive expression of enzyme is associated with increased prostaglandin E2 production and stimulation of growth. Inhibition of enzyme activity and expression block the release of prostaglandin E2 and decrease cellular proliferation. Antiproliferative effects may be overcome by exogenous prostaglandin E2)

Astle, S.; Newton, R.; Thornton, S.; Vatish, M.; Slater, D.M. Expression and regulation of prostaglandin E synthase isoforms in human myometrium with labour (2007), Mol. Hum. Reprod., 13, 69-75.
Organisms: Homo sapiens
Protein: PTGES2 (Q9H7Z7) (isoforms mPGES-1 and cPGES; PTGES2 (Q9H7Z7): isoform mPGES-2)
Activators (+): interleukin 1beta (stimulates release of prostaglandin E2 by myometrical smooth muscle cells and increases COX-2 and mPGES-1 mRNA and protein expression)
Source tissue: myometrium (isoform mPGES-1 localizes mostly in myometrial and vascular smooth muscle cells of pregnant women. Isoform cPGES is diffusely located throughout the myometrium. Expression of COX-2 and isoform mPGES-1 mRNA with term labour, whereas cPGES expression does not change. Interleukin 1beta stimulates release of prostaglandin E2 by myometrical smooth muscle cells and increases COX-2 and mPGES-1 mRNA and protein expression); myometrium (isoform mPGES-2 protein is largely in stromal cells surrounding smooth vascular muscle. Expression of mPGES-2 mRNA increases with term labour and preterm labour)

Ikeda-Matsuo, Y.; Ota, A.; Fukada, T.; Uematsu, S.; Akira, S.; Sasaki, Y. Microsomal prostaglandin E synthase-1 is a critical factor of stroke-reperfusion injury (2006), Proc. Natl. Acad. Sci. USA, 103, 11790-11795.
Organisms: Mus musculus
Variants: in enzyme knock-out mice, the infarction, edema, apoptotic cell death, and caspase-3 activation in the cortex ischemia cell are all reduced. the behavioral neurological dysfunctions observed after ischemia in wild-type animals are significantly ameliorated in knock-out animals
Application: medicine (in enzyme knock-out mice, the infarction, edema, apoptotic cell death, and caspase-3 activation in the cortex ischemia cell are all reduced. the behavioral neurological dysfunctions observed after ischemia in wild-type animals are significantly ameliorated in knock-out animals. Microsomal enzyme mPGES-1 may be a critical determinant of postischemic neurological dysfunctions and a therapeutic target for treatment of stroke)

Chaudhry, U.A.; Zhuang, H.; Crain, B.J.; Dore, S. Elevated microsomal prostaglandin-E synthase-1 in Alzheimers disease (2008), Alzheimers Dement. (N. Y.), 4, 6-13.
Organisms: Homo sapiens
Natural substrates and products: (5Z,13E)-(15S)-9alpha,11alpha-epidioxy-15-hydroxyprosta-5,13-dienoate -> (5Z,13E)-(15S)-11alpha,15-dihydroxy-9-oxoprosta-5,13-dienoate
Localisation: membrane; microsome
Source tissue: astrocyte; brain; cerebellum; dentate gyrus (middle frontal gyrus tissue); endothelial cell; microglia; neuron; pyramidal neuron
Application: medicine (mPGES-1 expression is significantly elevated in Alzheimer's disease tissue)
Names used: microsomal prostaglandin-E synthase-1